GAGE5 (G antigen 5)
Signalling relations curated in SPIKE. Organism: Homo sapiens.

Interacts with: GMCL2 (Y2H) [PMID 16189514]